Lipoyl-ACP (cpd14956) in ModelSEED biochemistry

formula C8H13ORS3, charge 0, mass 222.0; SMILES *[NH2+][C@@H](COP(=O)([O-])OCC(C)(C)[C@@H](O)C(=O)NCCC(=O)NCCSC(=O)CCCC[C@@H]1CCSS1)C(*)=O

Synonyms: Lipoyl-ACPs; Lipoyl-[acp]; Lipoyl-[acyl carrier protein]; a lipoyl-[acp]; a lipoyl-[acyl-carrier-protein]

KEGG C16239; MetaCyc Lipoyl-ACPs

Formed in:
- 2 S-Adenosyl-L-methionine + 2 S + Octanoyl-ACP <=> 2 L-Methionine + 2 5'-Deoxyadenosine + Lipoyl-ACP (rxn07582, EC 2.8.1.8)
- 2 S-Adenosyl-L-methionine + Octanoyl-ACP <=> 2 L-Methionine + 2 5'-Deoxyadenosine + Lipoyl-ACP (rxn12336)
- S-Adenosyl-L-methionine + 2 S + Octanoyl-ACP <=> L-Methionine + H+ + 5'-Deoxyadenosine + Lipoyl-ACP (rxn31529)
- 2 S-Adenosyl-L-methionine + Octanoyl-ACP + 2 S-donor <=> 2 L-Methionine + 2 5'-Deoxyadenosine + Lipoyl-ACP (rxn39857)
Consumed in:
- Lipoyl-ACP + Apoprotein <=> H+ + ACP + Protein N6-(lipoyl)lysine (rxn07583, EC 2.3.1.181)
- Lipoyl-ACP + Apo-GcvH <=> ACP + PROTEIN-LIPOYLLYSINE (rxn25980)
- Lipoyl-ACP + Gcv-H <=> H+ + ACP + PROTEIN-LIPOYLLYSINE (rxn43698)